Curated chemical-gene interactions, Comparative Toxicogenomics Database
Organism: Mus musculus

The compound results in increased expression of mRNA:
- Cyp26a1 (PMID 16955405)
- Fshb (PMID 16675544)

The compound results in decreased expression of mRNA:
- Lhb (PMID 16675544)

Interactions in context:
- [the compound co-treated with Estradiol] results in increased expression of CYP26A1 mRNA (PMID 16955405)
- PGR protein promotes the reaction [the compound results in increased expression of FSHB mRNA] (PMID 16675544)

Compound: Promegestone (MeSH D011397)
